phylloquinone + NADH + H(+) = phylloquinol + NAD(+)
Rhea reaction RHEA:74075

Left side:
- phylloquinone: CHEBI:18067; formula C31H46O2, charge 0; SMILES CC1=C(C/C=C(\C)CCC[C@H](C)CCC[C@H](C)CCCC(C)C)C(=O)c2ccccc2C1=O
- NADH [NADH(2−)]: CHEBI:57945; formula C21H27N7O14P2, charge -2; SMILES NC(=O)C1=CN([C@@H]2O[C@H](COP(=O)([O-])OP(=O)([O-])OC[C@H]3O[C@@H](n4cnc5c(N)ncnc54)[C@H](O)[C@@H]3O)[C@@H](O)[C@H]2O)C=CC1
- H(+) [hydron]: CHEBI:15378; formula H, charge 1; SMILES [H+]
Right side:
- phylloquinol [phyllohydroquinone]: CHEBI:28433; formula C31H48O2, charge 0; SMILES C/C(=C\Cc1c(C)c(O)c2ccccc2c1O)CCC[C@H](C)CCC[C@H](C)CCCC(C)C
- NAD(+) [NAD(1−)]: CHEBI:57540; formula C21H26N7O14P2, charge -1; SMILES NC(=O)c1ccc[n+]([C@@H]2O[C@H](COP(=O)([O-])OP(=O)([O-])OC[C@H]3O[C@@H](n4cnc5c(N)ncnc54)[C@H](O)[C@@H]3O)[C@@H](O)[C@H]2O)c1
Reaction SMILES (left to right): CC1=C(C/C=C(\C)CCC[C@H](C)CCC[C@H](C)CCCC(C)C)C(=O)C2=C(/C=C\C=C/2)C1=O.NC(=O)C1=CN([C@@H]2O[C@H](COP(=O)([O-])OP(=O)([O-])OC[C@H]3O[C@@H](N4C=NC5=C4N=CN=C5N)[C@H](O)[C@@H]3O)[C@@H](O)[C@H]2O)C=CC1.[H+]>>C/C(=C\CC1=C(C)\C(O)=C2\C=CC=C\C2=C\1O)CCC[C@H](C)CCC[C@H](C)CCCC(C)C.NC(=O)C1=CC=C[N+]([C@@H]2O[C@H](COP(=O)([O-])OP(=O)([O-])OC[C@H]3O[C@@H](N4C=NC5=C4N=CN=C5N)[C@H](O)[C@@H]3O)[C@@H](O)[C@H]2O)=C1
Status: approved, chemically balanced.
Gene Ontology function: GO:0050136 NADH dehydrogenase (quinone) (non-electrogenic) activity
Cross-references: MetaCyc RXN-19671; KEGG R03816
Specific form of: a quinone + NADH + H(+) = a quinol + NAD(+) (RHEA:46160)

Enzymes curated in Swiss-Prot (3 proteins, 3 organisms):
- Homo sapiens (Human): AIFM2, Ferroptosis suppressor protein 1 (Q9BRQ8; physiological direction left-to-right; experimental; PMID:35922516)
- Bos taurus (Bovine): AIFM2, Ferroptosis suppressor protein 1 (A5PJM4; physiological direction left-to-right; by similarity)
- Mus musculus (Mouse): Aifm2, Ferroptosis suppressor protein 1 (Q8BUE4; physiological direction left-to-right; by similarity)

Literature: PMID:35922516
